# AT5G54170, lipid-binding START domain-containing protein (Arabidopsis thaliana)

Lipid-related gene in the LIPID MAPS Proteome Database (LMP010552). Gene ID 835505. UniProt F4JYV3.

Synonyms: K18G13.4; K18G13_4
Similarity: Contains START domain.
GO function: lipid binding (IEA)
GO process: response to wounding (IEP)
Domains: START-like domain; START_lipid-bd_dom